Regulog: SdaR - Rhodospirillales
Species: Rhodospirillales
Database: RegPrecise 3
Biological process: Glycerate utilization
Effector: D-glycerate
Regulator family: SdaR
Regulator type: Transcription factor
Regulation mode: activator
Genomes: Gluconacetobacter diazotrophicus PAl 5 (3 genes); Azospirillum sp. B510 (2 genes)
Most common sites: CTTTGTGCATCTGCACTAAA, TTTAGTGCAGATGCACAAAG, TTTTGGAGATTTGCACAAAG

Regulated gene orthologs, most conserved first:
- sdaR (Glycerate utilization transcriptional regulator SdaR, SdaR family): 2 of 2 genomes (Gdia_1382, AZL_a08410)
- garK (Glycerate kinase (EC 2.7.1.31)): 2 of 2 genomes (Gdia_1380, AZL_a08400)
- grtT (Predicted D-glycerate transporter, MFS family): 1 of 2 genomes (Gdia_1381)
